Automatic matches of the figure's words to Homo sapiens gene names (unchecked): KLHL27, IDI1, IDI2

Caption: Isoprenoid biosynthetic pathways and enzymes in Arabidopsis. Solid arrows indicate single enzymatic steps, and dashed arrows represent multiple steps. Mevalonic acid () pathway: HMG-CoA, hydroxymethylglutaryl-CoA. Methylerythritol 4-phosphate (MEP) pathway: GAP, glyceraldehyde 3-phosphate; DXP, deoxyxylulose 5-phosphate. Prenyl diphosphates: IPP, isopentenyl diphosphate; DMAPP, dimethylallyl diphosphate; GPP, geranyl diphosphate; FPP, farnesyl diphosphate; GGPP, geranylgeranyl diphosphate; PPP, polyprenyl diphosphate. Hormones: CKs, cytokinins; BRs, brassinosteroids; GAs, gibberellins; SLs, strigolactones; ABA, abscisic acid. Enzymes: HMGR, HMG-CoA reductase; DXS, DXP synthase; IDI, IPP/DMAPP isomerase; FPPS, FPP synthase; GGPPS, GGPP synthase. *GGPPS activity unclear. **Isoforms reported in this work.
Paper: A Single Arabidopsis Gene Encodes Two Differentially Targeted Geranylgeranyl Diphosphate Synthase Isoforms. M. Águila Ruiz-Sola, et al. Plant Physiol. 2016 Nov;172(3):1393-1402. PMC5100792, F1
Pathway figure: Isoprenoid biosynthetic pathways and enzymes in Arabidopsis
